Relations of Homo sapiens USP38 in Comparative Toxicogenomics Database, through Pathway Commons
This database curates links between chemicals and genes. Its gene-to-gene pairs are inferred by rule, often only because both genes are linked to the same chemical, so the cited papers may not show a direct effect.

USP38 has its state changed by CXCL8 [PMID 25435355, 28238931]; HSPA1A [PMID 25435355, 31730894].
USP38 is affected by 2-palmitoylglycerol [PMID 37199045]; Lactic Acid [PMID 30851411]; acrylamide [PMID 32763439]; all-trans-retinoic acid [PMID 33167477]; atrazine [PMID 22378314]; benzo[a]pyrene [PMID 25435355, 27901495]; benzo[a]pyrene diol epoxide I [PMID 20018196]; cobalt dichloride [PMID 19320972]; copper(II) sulfate [PMID 19549813]; formaldehyde [PMID 20655997]; leflunomide [PMID 28988120]; methylisothiazolinone [PMID 31629900]; methylmercury chloride [PMID 28001369]; perfluorooctane-1-sulfonic acid [PMID 27153767]; sodium arsenite [PMID 28589171]; sunitinib [PMID 31533062]; urethane [PMID 28818685]; valproic acid [PMID 29154799].